Inositol phosphate metabolism in an organism that the file does not name
Subsystem of OptFlux repository model iBif452, a genome-scale metabolic model of an organism that the file does not name. It holds 1 reaction and 1 gene.

- H2O_H2O + 1D-myo-Inositol 1-phosphate_C6H11O9P → Phosphate_H3O4P + myo-Inositol_C6H12O6 in the cytosol. myo-inositol 1-phosphatase (EC 3.1.3.25), encoded by BIFADO_00861.